5,5'-dehydrodivanillate degradation (MetaCyc pathway; reactions matched in BKMS-react)

- no enzyme assigned;  (EC 4.1.1): 5-Carboxyvanillic acid <=> Vanillate + CO2
   note: 5-carboxyvanillate decarboxylase, ligW; natural substrates
   ids: KEGG R09278; MetaCyc RXN-10897
-  (EC 1.14.13): 5,5'-dehydrodivanillate + dioxygen + NADH + H+ = 2,2,3-trihydroxy-3'-methoxy-5,5'-dicarboxybiphenyl + formaldehyde + H2O + NAD+
   note: natural substrates
   ids: MetaCyc RXN-10894
- no enzyme assigned: 2,2,3-trihydroxy-3'-methoxy-5,5'-dicarboxybiphenyl + dioxygen = H+ + OH-DDVA meta-cleavage product
   note: natural substrates, generic
   ids: MetaCyc RXN-10895
- no enzyme assigned: OH-DDVA meta-cleavage product + H2O = H+ + 5-carboxyvanillate + 4-carboxy-2-hydroxypenta-2,4-dienoate
   note: natural substrates, generic
   ids: MetaCyc RXN-10896
Gene names in square brackets are Swiss-Prot proteins with that EC number.